Organism: Bos taurus
Type: enzyme
EC: 1.21.99.3
General function: Involved in selenium binding
Specific function: Responsible for the deiodination of T4 (3,5,3',5'-tetraiodothyronine) into RT3 (3,3',5'-triiodothyronine) and of T3 (3,5,3'-triiodothyronine) into T2 (3,3'-diiodothyronine). RT3 and T2 are inactive metabolites. May play a role in preventing premature exposure of developing fetal tissues to adult levels of thyroid hormones. Can regulate circulating fetal thyroid hormone concentrations throughout gestation. Essential role for regulation of thyroid hormone inactivation during embryological development.

Associated metabolites:
Thyroxine; Liothyronine; Selenium; Selenocysteine; Iodide

Protein: Type III iodothyronine deiodinase (gene DIO3, UniProt Q5I3B1, BMDBP00548)